L-aspartate biosynthesis
Source: HumanCyc, through Pathway Commons. Organism: Homo sapiens.
Pathway Commons derived these pairs by rule from the database's reactions. Any PMIDs belong to those reactions, and may not test the pair.

Relations between its molecules:
- GOT1 catalyses a step that precedes the step catalysed by GOT1L1 [PMID 3346220, 7113743, 27827456].
- GOT1L1 catalyses a step that precedes the step catalysed by GOT1 [PMID 3346220, 7113743, 27827456].
- oxaloacetate(2-) is consumed under control of GOT1L1; GOT1 [PMID 7460273].
- 2-oxoglutarate(2-) is consumed under control of GOT1L1; GOT1 [PMID 2225456, 2241899, 3346220, 6930651, 7113743, 7460273 and 3 more].
- L-glutamate(1-) is consumed under control of GOT1L1; GOT1 [PMID 2225456, 3346220, 6930651, 7113743, 7460273, 15189131 and 1 more].
- L-aspartate(1-) is consumed under control of GOT1L1; GOT1 [PMID 2225456, 2241899, 6930651, 7460273, 30365304].
- oxaloacetate(2-) is used to produce 2-oxoglutarate(2-) [PMID 2241899, 4052435, 26902786, 31422819]; L-aspartate(1-) [PMID 2241899, 4052435, 14170323, 26902786, 31422819].
- 2-oxoglutarate(2-) is used to produce oxaloacetate(2-) [PMID 2241899, 4052435, 30365304]; L-glutamate(1-) [PMID 429360, 454616, 754189, 1737786, 1931970, 1973834 and 49 more].
- L-glutamate(1-) is used to produce 2-oxoglutarate(2-) [PMID 429360, 454616, 754189, 1737786, 1931970, 1973834 and 43 more]; L-aspartate(1-) [PMID 2225456, 2241899, 4052435, 6930651, 26902786, 31422819].
- L-aspartate(1-) is used to produce oxaloacetate(2-) [PMID 2241899, 4052435, 30365304]; L-glutamate(1-) [PMID 2225456, 2241899, 2564390, 2886907, 4052435, 6930651 and 1 more].
- GOT1 controls production of oxaloacetate(2-) [PMID 2241899, 7460273, 30365304]; 2-oxoglutarate(2-) [PMID 2225456, 3346220, 6930651, 7113743, 7460273, 15189131 and 1 more]; L-glutamate(1-) [PMID 2225456, 2241899, 3346220, 6930651, 7113743, 7460273 and 3 more]; L-aspartate(1-) [PMID 2225456, 6930651, 7460273].
- GOT1L1 controls production of 2-oxoglutarate(2-), L-aspartate(1-), L-glutamate(1-), oxaloacetate(2-).
- oxaloacetate(2-) reacts with L-glutamate(1-) [PMID 2241899, 4052435, 26902786, 31422819].
- 2-oxoglutarate(2-) reacts with L-aspartate(1-) [PMID 2225456, 2241899, 4052435, 6930651, 30365304].

Genes (2): GOT1, GOT1L1
Small molecules (4): 2-oxoglutarate(2-); L-aspartate(1-); L-glutamate(1-); oxaloacetate(2-)